Organism: Homo sapiens

Receptors in cell-cell communication lists:
- ACKR3 (Atypical chemokine receptor 3): listed by MetaLinksDB; metabolite binding; score 382
- ADORA1 (Adenosine receptor A1): listed by MetaLinksDB; metabolite binding; score 456
- ADORA2A (Adenosine receptor A2a): listed by MetaLinksDB; metabolite binding; score 438
- ADORA2B (Adenosine receptor A2b): listed by MetaLinksDB; metabolite binding; score 382
- ADRA1A (Alpha-1A adrenergic receptor): listed by MetaLinksDB; metabolite binding; score 382
- ADRA1B (Alpha-1B adrenergic receptor): listed by MetaLinksDB; metabolite binding; score 382
- ADRA1D (Alpha-1D adrenergic receptor): listed by MetaLinksDB; metabolite binding; score 382
- ADRA2A (Alpha-2A adrenergic receptor): listed by MetaLinksDB; metabolite binding; score 544
- ADRA2C (Alpha-2C adrenergic receptor): listed by MetaLinksDB; metabolite binding; score 544
- ADRB1 (Beta-1 adrenergic receptor): listed by MetaLinksDB; metabolite binding; score 552
- ADRB2 (Beta-2 adrenergic receptor): listed by MetaLinksDB; metabolite binding; score 433
- ADRB3 (Beta-3 adrenergic receptor): listed by MetaLinksDB; metabolite binding; score 382
- AGTR1 (Type-1 angiotensin II receptor): listed by MetaLinksDB; metabolite binding; score 382
- AGTR2 (Type-2 angiotensin II receptor): listed by MetaLinksDB; metabolite binding; score 382
- APLNR (Apelin receptor): listed by MetaLinksDB; metabolite binding; score 382
- AVPR1A (Vasopressin V1a receptor): listed by MetaLinksDB; metabolite binding; score 427
- AVPR1B (Vasopressin V1b receptor): listed by MetaLinksDB; metabolite binding; score 382
- AVPR2 (Vasopressin V2 receptor): listed by MetaLinksDB; metabolite binding; score 382
- BDKRB1 (B1 bradykinin receptor): listed by MetaLinksDB; metabolite binding; score 382
- BRS3 (Bombesin receptor subtype-3): listed by MetaLinksDB; metabolite binding; score 382
- CCKAR (Cholecystokinin receptor type A): listed by MetaLinksDB; metabolite binding; score 635
- CCKBR (Gastrin/cholecystokinin type B receptor): listed by MetaLinksDB; metabolite binding; score 684
- CCR1 (C-C chemokine receptor type 1): listed by MetaLinksDB; metabolite binding; score 382
- CCR3 (C-C chemokine receptor type 3): listed by MetaLinksDB; metabolite binding; score 439
- CCR4 (C-C chemokine receptor type 4): listed by MetaLinksDB; metabolite binding; score 382
- CCR5 (C-C chemokine receptor type 5): listed by MetaLinksDB; metabolite binding; score 524
- CCR9 (C-C chemokine receptor type 9): listed by MetaLinksDB; metabolite binding; score 382
- CNR1 (Cannabinoid receptor 1): listed by MetaLinksDB; metabolite binding; score 996; metabolite inhibition
- CNR2 (Cannabinoid receptor 2): listed by MetaLinksDB; metabolite binding; score 684
- CXCR4 (C-X-C chemokine receptor type 4): listed by MetaLinksDB; metabolite binding; score 507
- CXCR6 (C-X-C chemokine receptor type 6): listed by MetaLinksDB; metabolite binding; score 382
- DRD2 (Dopamine receptor D2): listed by MetaLinksDB; metabolite binding; score 548
- DRD3 (Dopamine receptor D3): listed by MetaLinksDB; metabolite binding; score 503
- DRD4 (Dopamine receptor D4): listed by MetaLinksDB; metabolite binding; score 482
- DRD5 (Dopamine receptor D5): listed by MetaLinksDB; metabolite binding; score 459
- EDNRA (Endothelin-1 receptor): listed by MetaLinksDB; metabolite binding; score 458
- EDNRB (Endothelin receptor type B): listed by MetaLinksDB; metabolite binding; score 440
- FFAR4 (Free fatty acid receptor 4): listed by MetaLinksDB; metabolite binding; score 382
- GALR1 (Galanin receptor type 1): listed by MetaLinksDB; metabolite binding; score 491
- GALR2 (Galanin receptor type 2): listed by MetaLinksDB; metabolite binding; score 491
- GALR3 (Galanin receptor type 3): listed by MetaLinksDB; metabolite binding; score 382
- GHSR (Growth hormone secretagogue receptor type 1): listed by MetaLinksDB; metabolite binding; score 445
- GNRHR (Gonadotropin-releasing hormone receptor): listed by MetaLinksDB; metabolite binding; score 382
- GPR119 (Glucose-dependent insulinotropic receptor): listed by MetaLinksDB; metabolite binding; score 382
- GPR12 (G protein-coupled receptor 12): listed by MetaLinksDB; metabolite binding; score 382
- GPR135 (G protein-coupled receptor 135): listed by MetaLinksDB; metabolite binding; score 382
- GPR139 (Probable G protein-coupled receptor 139): listed by MetaLinksDB; metabolite binding; score 382
- GPR142 (G protein-coupled receptor 142): listed by MetaLinksDB; metabolite binding; score 382
- GPR148 (Probable G protein-coupled receptor 148): listed by MetaLinksDB; metabolite binding; score 382
- GPR150 (Probable G protein-coupled receptor 150): listed by MetaLinksDB; metabolite binding; score 382
- GPR151 (G protein-coupled receptor 151): listed by MetaLinksDB; metabolite binding; score 382
- GPR173 (Probable G protein-coupled receptor 173): listed by MetaLinksDB; metabolite binding; score 382
- GPR176 (G protein-coupled receptor 176): listed by MetaLinksDB; metabolite binding; score 382
- GPR19 (Probable G protein-coupled receptor 19): listed by MetaLinksDB; metabolite binding; score 382
- GPR22 (G protein-coupled receptor 22): listed by MetaLinksDB; metabolite binding; score 382
- GPR26 (G protein-coupled receptor 26): listed by MetaLinksDB; metabolite binding; score 382
- GPR27 (Probable G protein-coupled receptor 27): listed by MetaLinksDB; metabolite binding; score 382
- GPR3 (G protein-coupled receptor 3): listed by MetaLinksDB; metabolite binding; score 382
- GPR37 (Prosaposin receptor GPR37): listed by MetaLinksDB; metabolite binding; score 382
- GPR37L1 (G protein-coupled receptor 37-like 1): listed by MetaLinksDB; metabolite binding; score 382
- GPR39 (G protein-coupled receptor 39): listed by MetaLinksDB; metabolite binding; score 382
- GPR45 (Probable G protein-coupled receptor 45): listed by MetaLinksDB; metabolite binding; score 382
- GPR52 (G protein-coupled receptor 52): listed by MetaLinksDB; metabolite binding; score 382
- GPR6 (G protein-coupled receptor 6): listed by MetaLinksDB; metabolite binding; score 382
- GPR61 (G protein-coupled receptor 61): listed by MetaLinksDB; metabolite binding; score 382
- GPR62 (G protein-coupled receptor 62): listed by MetaLinksDB; metabolite binding; score 382
- GPR63 (Probable G protein-coupled receptor 63): listed by MetaLinksDB; metabolite binding; score 382
- GPR65 (G protein-coupled receptor 65): listed by MetaLinksDB; metabolite binding; score 382
- GPR78 (G protein-coupled receptor 78): listed by MetaLinksDB; metabolite binding; score 382
- GPR83 (G protein-coupled receptor 83): listed by MetaLinksDB; metabolite binding; score 382
- GPR84 (G protein-coupled receptor 84): listed by MetaLinksDB; metabolite binding; score 382
- GPR85 (Probable G protein-coupled receptor 85): listed by MetaLinksDB; metabolite binding; score 382
- GPR88 (G protein-coupled receptor 88): listed by MetaLinksDB; metabolite binding; score 382
- GRPR (Gastrin-releasing peptide receptor): listed by MetaLinksDB; metabolite binding; score 489
- HCRTR1 (Orexin/Hypocretin receptor type 1): listed by MetaLinksDB; metabolite binding; score 471
- HCRTR2 (Orexin receptor type 2): listed by MetaLinksDB; metabolite binding; score 382
- HRH2 (Histamine H2 receptor): listed by MetaLinksDB; metabolite binding; score 382
- HRH3 (Histamine H3 receptor): listed by MetaLinksDB; metabolite binding; score 443
- HRH4 (Histamine H4 receptor): listed by MetaLinksDB; metabolite binding; score 431
- HTR1A (5-hydroxytryptamine receptor 1A): listed by MetaLinksDB; metabolite binding; score 499
- HTR1B (5-hydroxytryptamine receptor 1B): listed by MetaLinksDB; metabolite binding; score 442
- HTR1E (5-hydroxytryptamine receptor 1E): listed by MetaLinksDB; metabolite binding; score 382
- HTR1F (5-hydroxytryptamine receptor 1F): listed by MetaLinksDB; metabolite binding; score 382
- HTR2B (5-hydroxytryptamine receptor 2B): listed by MetaLinksDB; metabolite binding; score 382
- HTR2C (5-hydroxytryptamine receptor 2C): listed by MetaLinksDB; metabolite binding; score 482
- HTR4 (5-hydroxytryptamine receptor 4): listed by MetaLinksDB; metabolite binding; score 450
- HTR5A (5-hydroxytryptamine receptor 5A): listed by MetaLinksDB; metabolite binding; score 382
- HTR6 (5-hydroxytryptamine receptor 6): listed by MetaLinksDB; metabolite binding; score 382
- HTR7 (5-hydroxytryptamine receptor 7): listed by MetaLinksDB; metabolite binding; score 619
- KISS1R (KiSS-1 receptor): listed by MetaLinksDB; metabolite binding; score 382
- LPAR1 (Lysophosphatidic acid receptor 1): listed by MetaLinksDB; metabolite binding; score 382
- LPAR2 (Lysophosphatidic acid receptor 2): listed by MetaLinksDB; metabolite binding; score 382
- LPAR3 (Lysophosphatidic acid receptor 3): listed by MetaLinksDB; metabolite binding; score 382
- LTB4R (Leukotriene B4 receptor 1): listed by MetaLinksDB; metabolite binding; score 382
- LTB4R2 (Leukotriene B4 receptor 2): listed by MetaLinksDB; metabolite binding; score 382
- MC1R (Melanocyte-stimulating hormone receptor): listed by MetaLinksDB; metabolite binding; score 520
- MC2R (Adrenocorticotropic hormone receptor): listed by MetaLinksDB; metabolite binding; score 480
- MC3R (Melanocortin receptor 3): listed by MetaLinksDB; metabolite binding; score 477
- MC4R (Melanocortin receptor 4): listed by MetaLinksDB; metabolite binding; score 535
- MC5R (Melanocortin receptor 5): listed by MetaLinksDB; metabolite binding; score 436
- MCHR1 (Melanin-concentrating hormone receptor 1): listed by MetaLinksDB; metabolite binding; score 382
- MCHR2 (Melanin-concentrating hormone receptor 2): listed by MetaLinksDB; metabolite binding; score 382
- MLNR (Motilin receptor): listed by MetaLinksDB; metabolite binding; score 444
- NMBR (Neuromedin-B receptor): listed by MetaLinksDB; metabolite binding; score 495
- NMUR1 (Neuromedin-U receptor 1): listed by MetaLinksDB; metabolite binding; score 382
- NMUR2 (Neuromedin-U receptor 2): listed by MetaLinksDB; metabolite binding; score 382
- NPBWR2 (Neuropeptides B/W receptor type 2): listed by MetaLinksDB; metabolite binding; score 382
- NPFFR1 (Neuropeptide FF receptor 1): listed by MetaLinksDB; metabolite binding; score 451
- NPFFR2 (Neuropeptide FF receptor 2): listed by MetaLinksDB; metabolite binding; score 463
- NPSR1 (Neuropeptide S receptor): listed by MetaLinksDB; metabolite binding; score 382
- NPY1R (Neuropeptide Y receptor type 1): listed by MetaLinksDB; metabolite binding; score 472
- NPY2R (Neuropeptide Y receptor type 2): listed by MetaLinksDB; metabolite binding; score 444
- NPY4R (Neuropeptide Y receptor type 4): listed by MetaLinksDB; metabolite binding; score 382
- NPY5R (Neuropeptide Y receptor type 5): listed by MetaLinksDB; metabolite binding; score 382
- NTSR1 (Neurotensin receptor type 1): listed by MetaLinksDB; metabolite binding; score 382
- NTSR2 (Neurotensin receptor type 2): listed by MetaLinksDB; metabolite binding; score 382
- OPN1LW (Long-wave-sensitive opsin 1): listed by MetaLinksDB; metabolite binding; score 429
- OPN1SW (Short-wave-sensitive opsin 1): listed by MetaLinksDB; metabolite binding; score 382
- OPN3 (Opsin-3): listed by MetaLinksDB; metabolite binding; score 382
- OPN4 (Melanopsin): listed by MetaLinksDB; metabolite binding; score 428
- OPN5 (Opsin-5): listed by MetaLinksDB; metabolite binding; score 382
- OPRD1 (Delta-type opioid receptor): listed by MetaLinksDB; metabolite binding; score 989; metabolite activation
- OPRK1 (Kappa-type opioid receptor): listed by MetaLinksDB; metabolite binding; score 999; metabolite activation
- OPRL1 (Nociceptin receptor): listed by MetaLinksDB; metabolite binding; score 968; metabolite activation
- OPRM1 (Mu-type opioid receptor): listed by MetaLinksDB; metabolite binding; score 999; metabolite activation
- OXTR (Oxytocin receptor): listed by MetaLinksDB; metabolite binding; score 481
- PRLHR (Prolactin-releasing peptide receptor): listed by MetaLinksDB; metabolite binding; score 605
- PROKR1 (Prokineticin receptor 1): listed by MetaLinksDB; metabolite binding; score 382
- PROKR2 (Prokineticin receptor 2): listed by MetaLinksDB; metabolite binding; score 382
- PTGDR (Prostaglandin D2 receptor): listed by MetaLinksDB; metabolite binding; score 382
- PTGER1 (Prostaglandin E2 receptor EP1 subtype): listed by MetaLinksDB; metabolite binding; score 382
- PTGER2 (Prostaglandin E2 receptor EP2 subtype): listed by MetaLinksDB; metabolite binding; score 382
- PTGER3 (Prostaglandin E2 receptor EP3 subtype): listed by MetaLinksDB; metabolite binding; score 382
- PTGER4 (Prostaglandin E2 receptor EP4 subtype): listed by MetaLinksDB; metabolite pred_bind; score 498; metabolite binding
- PTGFR (Prostaglandin F2-alpha receptor): listed by MetaLinksDB; metabolite binding; score 382
- PTGIR (Prostacyclin receptor): listed by MetaLinksDB; metabolite binding; score 382
- QRFPR (Pyroglutamylated RF-amide peptide receptor): listed by MetaLinksDB; metabolite binding; score 499
- RHO (Rhodopsin): listed by MetaLinksDB; metabolite binding; score 484
- RXFP3 (Relaxin-3 receptor 1): listed by MetaLinksDB; metabolite binding; score 382
- RXFP4 (Relaxin-3 receptor 2): listed by MetaLinksDB; metabolite binding; score 382
- SSTR1 (Somatostatin receptor type 1): listed by MetaLinksDB; metabolite binding; score 382
- SSTR2 (Somatostatin receptor type 2): listed by MetaLinksDB; metabolite binding; score 382
- SSTR4 (Somatostatin receptor type 4): listed by MetaLinksDB; metabolite binding; score 382
- SSTR5 (Somatostatin receptor type 5): listed by MetaLinksDB; metabolite binding; score 432
- TAAR1 (Trace amine-associated receptor 1): listed by MetaLinksDB; metabolite binding; score 382
- TAAR2 (Trace amine-associated receptor 2): listed by MetaLinksDB; metabolite binding; score 382
- TAAR5 (Trace amine-associated receptor 5): listed by MetaLinksDB; metabolite binding; score 464
- TAAR6 (Trace amine-associated receptor 6): listed by MetaLinksDB; metabolite binding; score 382
- TAAR8 (Trace amine-associated receptor 8): listed by MetaLinksDB; metabolite binding; score 382
- TACR1 (Substance-P receptor): listed by MetaLinksDB; metabolite activation; score 904
- TBXA2R (Thromboxane A2 receptor): listed by MetaLinksDB; metabolite binding; score 382
- TRHR (Thyrotropin-releasing hormone receptor): listed by MetaLinksDB; metabolite binding; score 435
- UTS2R (Urotensin-2 receptor): listed by MetaLinksDB; metabolite binding; score 440

Ligand: (-)-Morphine